Reaction: 4-Cresol (MNXM1092731) + 5'-deoxyadenosine (MNXM1103313) + L-alanine (MNXM1105732) + diphosphate (MNXM11) + CO2 (MNXM13) + NADP(+) (MNXM5) + AMP (MNXM728294) + L-methionine (MNXM738804) + 4-methyl-5-(2-phosphooxyethyl)-thiazole (MNXM960) + 2 H2O (WATER) = S-adenosyl-L-methionine (MNXM1363767) + ATP (MNXM3) + 1-deoxy-D-xylulose 5-phosphate (MNXM622) + L-cysteine (MNXM738068) + NADPH (MNXM738702) + L-tyrosine (MNXM76)
Not balanced or not checked.
Compounds:
- 4-Cresol (MNXM1092731; biggM:cresol)
- 5'-deoxyadenosine (MNXM1103313; chebi:17319), C10H13N5O3, charge 0, SMILES C[C@H]1O[C@@H](N2C=NC3=C2N=CN=C3N)[C@H](O)[C@@H]1O
- L-alanine (MNXM1105732; chebi:57972), C3H7NO2, charge 0, SMILES C[C@H]([NH3+])C(=O)[O-]
- diphosphate (MNXM11; chebi:33019), HO7P2, charge -3, SMILES [H]OP(=O)([O-])OP(=O)([O-])[O-]
- CO2 (MNXM13; chebi:16526), CO2, charge 0, SMILES O=C=O
- NADP(+) (MNXM5; chebi:58349), C21H25N7O17P3, charge -3, SMILES NC(=O)C1=CC=C[N+]([C@@H]2O[C@H](COP(=O)([O-])OP(=O)([O-])OC[C@H]3O[C@@H](N4C=NC5=C4N=CN=C5N)[C@H](OP(=O)([O-])[O-])[C@@H]3O)[C@@H](O)[C@H]2O)=C1
- AMP (MNXM728294; chebi:456215), C10H12N5O7P, charge -2, SMILES NC1=NC=NC2=C1N=CN2[C@@H]1O[C@H](COP(=O)([O-])[O-])[C@@H](O)[C@H]1O
- L-methionine (MNXM738804; chebi:57844), C5H11NO2S, charge 0, SMILES CSCC[C@H]([NH3+])C(=O)[O-]
- 4-methyl-5-(2-phosphooxyethyl)-thiazole (MNXM960; chebi:58296), C6H8NO4PS, charge -2, SMILES CC1=C(CCOP(=O)([O-])[O-])SC=N1
- H2O (WATER; mnx:WATER), H2O, charge 0, SMILES [H]O[H]
- S-adenosyl-L-methionine (MNXM1363767; chebi:59789), C15H23N6O5S, charge 1, SMILES C[S+](CC[C@H]([NH3+])C(=O)[O-])C[C@H]1O[C@@H](N2C=NC3=C2N=CN=C3N)[C@H](O)[C@@H]1O
- ATP (MNXM3; chebi:30616), C10H12N5O13P3, charge -4, SMILES NC1=NC=NC2=C1N=CN2[C@@H]1O[C@H](COP(=O)([O-])OP(=O)([O-])OP(=O)([O-])[O-])[C@@H](O)[C@H]1O
- 1-deoxy-D-xylulose 5-phosphate (MNXM622; chebi:57792), C5H9O7P, charge -2, SMILES CC(=O)[C@@H](O)[C@H](O)COP(=O)([O-])[O-]
- L-cysteine (MNXM738068; chebi:35235), C3H7NO2S, charge 0, SMILES [NH3+][C@@H](CS)C(=O)[O-]
- NADPH (MNXM738702; chebi:57783), C21H26N7O17P3, charge -4, SMILES NC(=O)C1=CN([C@@H]2O[C@H](COP(=O)([O-])OP(=O)([O-])OC[C@H]3O[C@@H](N4C=NC5=C4N=CN=C5N)[C@H](OP(=O)([O-])[O-])[C@@H]3O)[C@@H](O)[C@H]2O)C=CC1
- L-tyrosine (MNXM76; chebi:58315), C9H11NO3, charge 0, SMILES [NH3+][C@@H](CC1=CC=C(O)C=C1)C(=O)[O-]

The same reaction in each source database:
- BiGG: 4-Methyl-5-(2-phosphoethyl)-thiazole + L-Alanine + AMP C10H12N5O7P + CO2 CO2 + 5'-Deoxyadenosine + H+ + 2 H2O H2O + L-Methionine + Nicotinamide adenine dinucleotide phosphate + Diphosphate + 4-Cresol = S-Adenosyl-L-methionine + ATP C10H12N5O13P3 + L-Cysteine + 1-deoxy-D-xylulose 5-phosphate + Nicotinamide adenine dinucleotide phosphate - reduced + L-Tyrosine

Names: Thiazole phosphate synthesis

Source identifiers: BiGG THZPSN2
MetaNetX MNXR162996
